Pathway figure: Pictographic representation showing the potential role of statins in COVID-19 infection
Paper: Statins in COVID-19: A new ray of hope. Shekhar Kunal, et al. Heart Lung. 2020 November-December;49(6):887-889. PMC7418744, F1
Possible Homo sapiens genes, matched automatically to the figure's text: PLG, IFNG, TNF, APCS

Caption: Pictographic representation showing the potential role of statins in COVID-19 infection. SARS-CoV-2 activates the immune response through interaction with various inflammatory cells followed by release of inflammatory cytokines and host cell damage through the MYD88-NF-κB pathway culminating in ARDS, myocarditis and shock. In addition, SARS-CoV-2 also leads to a pro-coagulant state through activation of tissue-factor pathway and by virtue of a pro-inflammatory state. Statins have a pleotropic response and has anti-inflammatory action through (i) reduced MHC-class II expression on APCs hence decreased T-cell stimulation, (ii) reduced T-cell activation and (iii) downregulation of MYD88-NF-κB pathway. In addition, statins also exert an anti-coagulant and vasodilatory effects thus mitigating the adverse effects of “cytokine storm” in COVID-19. APCs: Antigen Presenting Cells; ARDS: Acute Respiratory Distress Syndrome; MHC: Major Histocompatibility Complex. Created with BioRender.com.
